Tropane, piperidine and pyridine alkaloid biosynthesis

ModelSEED model template for fungi. Each reaction is followed by the functional roles that bring it into a model.

2 Putrescine <=> NH3 + Homospermidine (rxn00015; conditional)
H2O + NAD + L-Lysine <=> NADH + NH3 + H+ + Allysine (rxn00309; conditional)
Allysine => H2O + H+ + delta1-Piperideine-6-L-carboxylate (rxn01664; conditional)
S-Adenosyl-L-methionine + Putrescine <=> S-Adenosyl-homocysteine + H+ + N-Methylputrescine (rxn00854; conditional)
O2 + N-Methylputrescine <=> NH3 + H2O2 + 1-Methylpyrrolinium (rxn02828; conditional)
H2O + Atropine <=> H+ + Tropine + Tropate (rxn02542; conditional)
NADP + Tropine <=> NADPH + H+ + Tropinone (rxn02033; conditional)
  requires: tropinone reductase I (EC 1.1.1.206)
NADPH + H+ + Tropinone <=> NADP + Pseudotropine (rxn04565; conditional)
  requires: tropinone reductase II (EC 1.1.1.236)
Acetyl-CoA + Pseudotropine <=> CoA + Acetylpseudotropine (rxn14287; conditional)
Piperidine + (E,E)-Piperoyl-CoA <=> CoA + H+ + Piperine (rxn02805; conditional)
13-Hydroxylupinine + Tiglyl-CoA <=> CoA + (+)-13alpha-Tigloyloxylupanine (rxn02935; conditional)
H2O + Cocaine <=> H+ + Benzoate + Methyl ecgonine (rxn04559; conditional)
H2O + Methyl ecgonine <=> H+ + Methanol + Ecgonine (rxn04560; gapfilling)
Ecgonine <=> Pseudoecgonine (rxn04561; conditional)
H2O + O2 + Cadaverine <=> NH3 + H2O2 + 5-Aminopentanal (rxn04571; conditional)
5-Aminopentanal <=> H2O + Piperideine (rxn04572; gapfilling)
CO2 + Anabasine <=> H+ + Niacin + Piperideine (rxn03477; gapfilling)
NADPH + O2 + H+ + Senecionine <=> H2O + NADP + Senecionine N-oxide (rxn05101; conditional)
PLCT + (E)-Cinnamoyl-CoA <=> H+ + (E)-Cinnamate + (R)-Phenyllactyl-CoA (rxn07603; conditional)
H2O + (E)-Cinnamate <=> Tropate (rxn04575; gapfilling)
Littorine <=> Daturine (rxn12081; gapfilling)
O2 + 2-Oxoglutarate + Daturine <=> CO2 + Succinate + (6S)-Hydroxyhyoscyamine (rxn02702; conditional)
O2 + 2-Oxoglutarate + (6S)-Hydroxyhyoscyamine <=> H2O + CO2 + Succinate + H+ + Scopolamine (rxn02654; conditional)
H2O + Acetoacetyl-CoA + Piperideine <=> CoA + CO2 + Pelletierine (rxn03478; gapfilling)
Piperideine + Pelletierine <=> Anapheline (rxn03479; gapfilling)
Acetyl-CoA + Tropine <=> CoA + Acetyltropine (rxn14332; conditional)